Automatic matches of the figure's words to Homo sapiens gene names (unchecked): NMNAT2, MAP3K12, MAP3K13, MAPK14, MAPK3, MAPK8, MAPK11, MAPK13, MAPK12, MAPK1, MAPK9, MAPK10, PLEKHB1, SARM1

Caption: The SARM1 NADase is the central executioner of the axon degeneration pathway. Upon activation, SARM1 triggers NAD+ depletion, which elicits a metabolic crisis in the axon and subsequent axon degeneration. SARM1 activation is blocked in the presence of axonal NMNAT2, which is a labile protein that must be constantly delivered via fast axonal transport from the cell body. Neuronal injury and disease can interrupt delivery of NMNAT2 to the axon, allowing for SARM1 activation and induction of axon degeneration. The turnover of axonal NMNAT2 is promoted by the activity of the neuronal stress kinases DLK and LZK as well as the PHR1 ubiquitin ligase complex. There are a number of potential sites of therapeutic intervention in this pathway (red). These include inhibitors of the SARM1 NADase, dominant negative versions of SARM1 that block its activation, kinase inhibitors of DLK/LZK, and NAD+ precursors to help maintain NAD+ levels.
Paper: Axon Degeneration: Mechanistic Insights Lead to Therapeutic Opportunities for the Prevention and Treatment of Peripheral Neuropathy. Aaron DiAntonio. Pain. ;160(Suppl 1):S17-S22. PMC6481657, Figure 1
Pathway figure: Axon Degeneration: Mechanistic Insights Lead to Therapeutic Opportunities for the Prevention and Treatment of Peripheral Neuropathy
